Organism: Saccharomyces cerevisiae S288C
Assembly: Heterotetradecamer

Components:
1. CMD1 (Calmodulin, UniProt P06787), 8 copies
2. MYO2 (Myosin-2, UniProt P19524), 2 copies
3. MLC1 (Myosin light chain 1, UniProt P53141), 4 copies

PDB structures: 1m46, 1m45, 1n2d
Evidence: biological system reconstruction evidence based on inference from background scientific knowledge used in manual assertion (ECO:0005547)
References: PMID 24467403

Complex: Myosin class V complex, MYO2 variant
Complex Portal accession: CPX-2225
Also called: Unconventional myosin V complex; Myosin class 5 complex; Myo5 complex

Building block of the class V myosin processive molecular motor involved in a range of organelle-transporting functions, including the transport of vacuoles and mRNA. The myosin heavy chain motor domain mediates the ATP-dependent interaction with the F-actin cytoskeleton. The myosin neck region with the bound light chains acts as a rigid lever arm that amplifies movements within the myosin motor domain into a large mechanical stroke that directionally propels the myosin along the actin filament. Myosin V has a high duty cycle, i.e. remains attached to actin for a large fraction of the mechanochemical cycle due to the slow rate of ADP release, the rate-limiting step in the ATPase cycle. This kinetic adaptation allows myosin V to take multiple steps without dissociating from the actin filament. Myosin V can take large steps of approximately 36nm, a distance equal to the helical repeat of the actin filament allowing Myosin V to walk in a straight line on the actin filament, in a hand-over-hand fashion.

Properties: MYO2 contains an N‐terminal ‘head’ or motor domain, containing the actin‐binding and ATP catalytic sites, followed by an extended ‘neck’ domain formed by six in‐tandem IQ motifs. Following the neck is the ‘tail’ domain, which contains a region predicted to form a coiled‐coil and a C‐terminal globular domain. The IQ motifs constitute the binding sites for Ca2+‐free (or apo) Calmodulin (CaM) and CaM‐like light chains. IQ motifs are approximately 25 amino acids long with the consensus sequence IQxxxRGxxxR. Apo‐CaM is the primary light chain of myosin V, occupying approximately four out of the six IQ sites, however binding of the light chain MLC1 is essential.

Gene Ontology: ATP binding (GO:0005524); ATPase activity (GO:0016887); actin binding (GO:0003779); vesicle transport along actin filament (GO:0030050); microfilament motor activity (GO:0000146); myosin V complex (GO:0031475)